Category: Sick Sinus Syndrome
Organism: Homo sapiens
Source: DisGeNet, disease

Members (6):
CACNA1D, HCN4, KCNJ5, MYH6, POMC, SCN5A